TNF-Induced Osteoclast Differentiation
Regulation of TNF-Induced Osteoclast Differentiation. Zhenqiang Yao, et al. Cells. 2022 Jan;11(1):132. PMC8750957, F2

NF-κB signaling pathway. (1) Canonical NF-κB activation. Cytokines, such as RANKL and TNFα, induce canonical signaling by recruiting TRAF6 and TRAF2/5, respectively, to their receptors to activate a complex consisting of IKK-α, IKK-β, and IKK-γ (NEMO), which induces phosphorylation and degradation of IκB-α, and the release of p65/p50 heterodimers, which translocate to the nucleus to activate the target gene expression. (2) Non-canonical NF-κB activation. In unstimulated cells, the TRAF3–TRA2 complex results in constitutive NIK degradation, and thus, p100 binds RelB to be remained trapped in cytoplasm. Cytokines, such as CD40L and RANKL, recruit cIAP to the TRAF2–TRA3 complex, resulting in TRAF3 ubiquitin degradation, and allowing newly synthesized NIK accumulation. NIK then phosphorylates IKK-α, which leads to proteasomal processing of p100 to p52, releasing RelB:p52 heterodimers for translocation to the nucleus. TNFα does not degrade TRAF3, and thus, NIK is degraded, leading to the accumulation of p100 in the cytoplasm of osteoclast precursors to limit their differentiation.

Candidate Homo sapiens genes, from OCR of the figure and alias matching: TRAF2, TRAF6, RELA, TRAF3, RELB
Candidate Mus musculus genes, from OCR of the figure and alias matching: Traf2, Traf6, Rela, Traf3, Relb
